Pathway: UDP-N-acetyl-alpha-D-glucosamine biosynthesis
Organism: Rhizobium johnstonii (strain DSM 114642 / LMG 32736 / 3841) (Rhizobium leguminosarum bv. viciae)

Class: Nucleotide-sugar biosynthesis

Sub-pathway: N-acetyl-alpha-D-glucosamine 1-phosphate from alpha-D-glucosamine 6-phosphate (route II)
Step 2 of 2: Bifunctional protein GlmU, gene glmU (RL2381), UniProt Q1MGP8, EC 2.7.7.23, 2.3.1.157
  alpha-D-glucosamine 1-phosphate + acetyl-CoA = N-acetyl-alpha-D-glucosamine 1-phosphate + CoA + H(+) [RHEA:13725]
  N-acetyl-alpha-D-glucosamine 1-phosphate + UTP + H(+) = UDP-N-acetyl-alpha-D-glucosamine + diphosphate [RHEA:13509]
  Cofactors: Mg(2+)
  Location: Cytoplasm
  Function: Catalyzes the last two sequential reactions in the de novo biosynthetic pathway for UDP-N-acetylglucosamine (UDP-GlcNAc). The C-terminal domain catalyzes the transfer of acetyl group from acetyl coenzyme A to glucosamine-1-phosphate (GlcN-1-P) to produce N-acetylglucosamine-1-phosphate (GlcNAc-1-P), which is converted into UDP-GlcNAc by the transfer of uridine 5-monophosphate (from uridine 5-triphosphate), a reaction catalyzed by the N-terminal domain.
  Evidence for the pathway: by sequence model

Sub-pathway: UDP-N-acetyl-alpha-D-glucosamine from N-acetyl-alpha-D-glucosamine 1-phosphate
Step 1 of 1: Bifunctional protein GlmU, gene glmU (RL2381), UniProt Q1MGP8, EC 2.7.7.23, 2.3.1.157
  alpha-D-glucosamine 1-phosphate + acetyl-CoA = N-acetyl-alpha-D-glucosamine 1-phosphate + CoA + H(+) [RHEA:13725]
  N-acetyl-alpha-D-glucosamine 1-phosphate + UTP + H(+) = UDP-N-acetyl-alpha-D-glucosamine + diphosphate [RHEA:13509]
  Cofactors: Mg(2+)
  Location: Cytoplasm
  Function: Catalyzes the last two sequential reactions in the de novo biosynthetic pathway for UDP-N-acetylglucosamine (UDP-GlcNAc). The C-terminal domain catalyzes the transfer of acetyl group from acetyl coenzyme A to glucosamine-1-phosphate (GlcN-1-P) to produce N-acetylglucosamine-1-phosphate (GlcNAc-1-P), which is converted into UDP-GlcNAc by the transfer of uridine 5-monophosphate (from uridine 5-triphosphate), a reaction catalyzed by the N-terminal domain.
  Evidence for the pathway: by sequence model
